Organism: Homo sapiens

Transport
Sodium: Extracellular Space => Cytoplasm; Hydrogen Ion: Extracellular Space <= Cytoplasm (Active); transporter in Cell Membrane
Sodium: Mitochondrion => Cytoplasm; Hydrogen Ion: Mitochondrion <= Cytoplasm (Active); transporter in Cell Membrane

Function
Involved in pH regulation to eliminate acids generated by active metabolism or to counter adverse environmental conditions. Major proton extruding system driven by the inward sodium ion chemical gradient. Plays an important role in signal transduction

Enzyme or complex: Sodium/hydrogen exchanger 1 (SLC9A1, UniProt P19634)